Clofibrate (part 5 of 8)
Mus musculus, Comparative Toxicogenomics Database, MeSH D002994

- [Clofibrate co-treated with Acetaminophen] affects the expression of INCA1 mRNA (PMID 17585979)
- PPARA affects the reaction [[Clofibrate co-treated with Acetaminophen] affects the expression of INCA1 mRNA] (PMID 17585979)
- [Clofibrate co-treated with Acetaminophen] affects the expression of INMT mRNA (PMID 17585979)
- PPARA affects the reaction [[Clofibrate co-treated with Acetaminophen] affects the expression of INMT mRNA] (PMID 17585979)
- [Clofibrate co-treated with Acetaminophen] affects the expression of INO80E mRNA (PMID 17585979)
- PPARA affects the reaction [[Clofibrate co-treated with Acetaminophen] affects the expression of INO80E mRNA] (PMID 17585979)
- [Clofibrate co-treated with Acetaminophen] affects the expression of INSRR mRNA (PMID 17585979)
- PPARA affects the reaction [[Clofibrate co-treated with Acetaminophen] affects the expression of INSRR mRNA] (PMID 17585979)
- [Clofibrate co-treated with Acetaminophen] affects the expression of IPO8 mRNA (PMID 17585979)
- PPARA affects the reaction [[Clofibrate co-treated with Acetaminophen] affects the expression of IPO8 mRNA] (PMID 17585979)
- [Clofibrate co-treated with Acetaminophen] affects the expression of IRF5 mRNA (PMID 17585979)
- PPARA affects the reaction [[Clofibrate co-treated with Acetaminophen] affects the expression of IRF5 mRNA] (PMID 17585979)
- [Clofibrate co-treated with Acetaminophen] affects the expression of IRF6 mRNA (PMID 17585979)
- PPARA affects the reaction [[Clofibrate co-treated with Acetaminophen] affects the expression of IRF6 mRNA] (PMID 17585979)
- [Clofibrate co-treated with Acetaminophen] affects the expression of IRF9 mRNA (PMID 17585979)
- PPARA affects the reaction [[Clofibrate co-treated with Acetaminophen] affects the expression of IRF9 mRNA] (PMID 17585979)
- [Clofibrate co-treated with Acetaminophen] affects the expression of ISG15 mRNA (PMID 17585979)
- PPARA affects the reaction [[Clofibrate co-treated with Acetaminophen] affects the expression of ISG15 mRNA] (PMID 17585979)
- [Clofibrate co-treated with Acetaminophen] affects the expression of ISOC1 mRNA (PMID 17585979)
- PPARA affects the reaction [[Clofibrate co-treated with Acetaminophen] affects the expression of ISOC1 mRNA] (PMID 17585979)
- [Clofibrate co-treated with Acetaminophen] affects the expression of ITGB2L mRNA (PMID 17585979)
- PPARA affects the reaction [[Clofibrate co-treated with Acetaminophen] affects the expression of ITGB2L mRNA] (PMID 17585979)
- [Clofibrate co-treated with Acetaminophen] affects the expression of ITIH1 mRNA (PMID 17585979)
- PPARA affects the reaction [[Clofibrate co-treated with Acetaminophen] affects the expression of ITIH1 mRNA] (PMID 17585979)
- [Clofibrate co-treated with Acetaminophen] affects the expression of ITIH2 mRNA (PMID 17585979)
- PPARA affects the reaction [[Clofibrate co-treated with Acetaminophen] affects the expression of ITIH2 mRNA] (PMID 17585979)
- [Clofibrate co-treated with Acetaminophen] affects the expression of ITIH4 mRNA (PMID 17585979)
- PPARA affects the reaction [[Clofibrate co-treated with Acetaminophen] affects the expression of ITIH4 mRNA] (PMID 17585979)
- [Clofibrate co-treated with Acetaminophen] affects the expression of JKAMP mRNA (PMID 17585979)
- PPARA affects the reaction [[Clofibrate co-treated with Acetaminophen] affects the expression of JKAMP mRNA] (PMID 17585979)
- [Clofibrate co-treated with Acetaminophen] affects the expression of JMJD8 mRNA (PMID 17585979)
- PPARA affects the reaction [[Clofibrate co-treated with Acetaminophen] affects the expression of JMJD8 mRNA] (PMID 17585979)
- [Clofibrate co-treated with Acetaminophen] affects the expression of JPH3 mRNA (PMID 17585979)
- PPARA affects the reaction [[Clofibrate co-treated with Acetaminophen] affects the expression of JPH3 mRNA] (PMID 17585979)
- [Clofibrate co-treated with Acetaminophen] affects the expression of JUN mRNA (PMID 17585979)
- PPARA affects the reaction [[Clofibrate co-treated with Acetaminophen] affects the expression of JUN mRNA] (PMID 17585979)
- 1-(5-Isoquinolinesulfonyl)-2-Methylpiperazine inhibits the reaction [Clofibrate results in increased expression of JUNB mRNA] (PMID 8764118)
- [Clofibrate co-treated with Acetaminophen] affects the expression of JUNB mRNA (PMID 17585979)
- PPARA affects the reaction [[Clofibrate co-treated with Acetaminophen] affects the expression of JUNB mRNA] (PMID 17585979)
- [Clofibrate co-treated with Acetaminophen] affects the expression of KCNA3 mRNA (PMID 17585979)
- PPARA affects the reaction [[Clofibrate co-treated with Acetaminophen] affects the expression of KCNA3 mRNA] (PMID 17585979)
- [Clofibrate co-treated with Acetaminophen] affects the expression of KCNJ2 mRNA (PMID 17585979)
- PPARA affects the reaction [[Clofibrate co-treated with Acetaminophen] affects the expression of KCNJ2 mRNA] (PMID 17585979)
- [Clofibrate co-treated with Acetaminophen] affects the expression of KDM3B mRNA (PMID 17585979)
- PPARA affects the reaction [[Clofibrate co-treated with Acetaminophen] affects the expression of KDM3B mRNA] (PMID 17585979)
- [Clofibrate co-treated with Acetaminophen] affects the expression of KDR mRNA (PMID 17585979)
- PPARA affects the reaction [[Clofibrate co-treated with Acetaminophen] affects the expression of KDR mRNA] (PMID 17585979)
- [Clofibrate co-treated with Acetaminophen] affects the expression of KEG1 mRNA (PMID 17585979)
- PPARA affects the reaction [[Clofibrate co-treated with Acetaminophen] affects the expression of KEG1 mRNA] (PMID 17585979)
- [Clofibrate co-treated with Acetaminophen] affects the expression of KIF20A mRNA (PMID 17585979)
- PPARA affects the reaction [[Clofibrate co-treated with Acetaminophen] affects the expression of KIF20A mRNA] (PMID 17585979)
- [Clofibrate co-treated with Acetaminophen] affects the expression of KIF23 mRNA (PMID 17585979)
- PPARA affects the reaction [[Clofibrate co-treated with Acetaminophen] affects the expression of KIF23 mRNA] (PMID 17585979)
- [Clofibrate co-treated with Acetaminophen] affects the expression of KIF2A mRNA (PMID 17585979)
- PPARA affects the reaction [[Clofibrate co-treated with Acetaminophen] affects the expression of KIF2A mRNA] (PMID 17585979)
- [Clofibrate co-treated with Acetaminophen] affects the expression of KLF13 mRNA (PMID 17585979)
- PPARA affects the reaction [[Clofibrate co-treated with Acetaminophen] affects the expression of KLF13 mRNA] (PMID 17585979)
- [Clofibrate co-treated with Acetaminophen] affects the expression of KLF3 mRNA (PMID 17585979)
- PPARA affects the reaction [[Clofibrate co-treated with Acetaminophen] affects the expression of KLF3 mRNA] (PMID 17585979)
- [Clofibrate co-treated with Acetaminophen] affects the expression of KLF6 mRNA (PMID 17585979)
- PPARA affects the reaction [[Clofibrate co-treated with Acetaminophen] affects the expression of KLF6 mRNA] (PMID 17585979)
- [Clofibrate co-treated with Acetaminophen] affects the expression of KLK4 mRNA (PMID 17585979)
- PPARA affects the reaction [[Clofibrate co-treated with Acetaminophen] affects the expression of KLK4 mRNA] (PMID 17585979)
- [Clofibrate co-treated with Acetaminophen] affects the expression of KLRA12 mRNA (PMID 17585979)
- PPARA affects the reaction [[Clofibrate co-treated with Acetaminophen] affects the expression of KLRA12 mRNA] (PMID 17585979)
- [Clofibrate co-treated with Acetaminophen] affects the expression of KRT2 mRNA (PMID 17585979)
- PPARA affects the reaction [[Clofibrate co-treated with Acetaminophen] affects the expression of KRT2 mRNA] (PMID 17585979)
- [Clofibrate co-treated with Acetaminophen] affects the expression of KRT33B mRNA (PMID 17585979)
- PPARA affects the reaction [[Clofibrate co-treated with Acetaminophen] affects the expression of KRT33B mRNA] (PMID 17585979)
- [Clofibrate co-treated with Acetaminophen] affects the expression of KRT36 mRNA (PMID 17585979)
- PPARA affects the reaction [[Clofibrate co-treated with Acetaminophen] affects the expression of KRT36 mRNA] (PMID 17585979)
- [Clofibrate co-treated with Acetaminophen] affects the expression of KRT4 mRNA (PMID 17585979)
- PPARA affects the reaction [[Clofibrate co-treated with Acetaminophen] affects the expression of KRT4 mRNA] (PMID 17585979)
- [Clofibrate co-treated with Acetaminophen] affects the expression of KRT8 mRNA (PMID 17585979)
- PPARA affects the reaction [[Clofibrate co-treated with Acetaminophen] affects the expression of KRT8 mRNA] (PMID 17585979)
- [Clofibrate co-treated with Acetaminophen] affects the expression of KRTCAP2 mRNA (PMID 17585979)
- PPARA affects the reaction [[Clofibrate co-treated with Acetaminophen] affects the expression of KRTCAP2 mRNA] (PMID 17585979)
- [Clofibrate co-treated with Acetaminophen] affects the expression of LAMB3 mRNA (PMID 17585979)
- PPARA affects the reaction [[Clofibrate co-treated with Acetaminophen] affects the expression of LAMB3 mRNA] (PMID 17585979)
- [Clofibrate co-treated with Acetaminophen] affects the expression of LANCL1 mRNA (PMID 17585979)
- PPARA affects the reaction [[Clofibrate co-treated with Acetaminophen] affects the expression of LANCL1 mRNA] (PMID 17585979)
- [Clofibrate co-treated with Acetaminophen] affects the expression of LARP7 mRNA (PMID 17585979)
- PPARA affects the reaction [[Clofibrate co-treated with Acetaminophen] affects the expression of LARP7 mRNA] (PMID 17585979)
- [Clofibrate co-treated with Acetaminophen] affects the expression of LBR mRNA (PMID 17585979)
- PPARA affects the reaction [[Clofibrate co-treated with Acetaminophen] affects the expression of LBR mRNA] (PMID 17585979)
- [Clofibrate co-treated with Acetaminophen] affects the expression of LCAT mRNA (PMID 17585979)
- PPARA affects the reaction [[Clofibrate co-treated with Acetaminophen] affects the expression of LCAT mRNA] (PMID 17585979)
- [Clofibrate co-treated with Acetaminophen] affects the expression of LEMD2 mRNA (PMID 17585979)
- PPARA affects the reaction [[Clofibrate co-treated with Acetaminophen] affects the expression of LEMD2 mRNA] (PMID 17585979)
- [Clofibrate co-treated with Acetaminophen] affects the expression of LEP mRNA (PMID 17585979)
- PPARA affects the reaction [[Clofibrate co-treated with Acetaminophen] affects the expression of LEP mRNA] (PMID 17585979)
- [Clofibrate co-treated with Acetaminophen] affects the expression of LHB mRNA (PMID 17585979)
- PPARA affects the reaction [[Clofibrate co-treated with Acetaminophen] affects the expression of LHB mRNA] (PMID 17585979)
- [Clofibrate co-treated with Acetaminophen] affects the expression of LIFR mRNA (PMID 17585979)
- PPARA affects the reaction [[Clofibrate co-treated with Acetaminophen] affects the expression of LIFR mRNA] (PMID 17585979)
- [Clofibrate co-treated with Acetaminophen] affects the expression of LIG3 mRNA (PMID 17585979)
- PPARA affects the reaction [[Clofibrate co-treated with Acetaminophen] affects the expression of LIG3 mRNA] (PMID 17585979)
- [Clofibrate co-treated with Acetaminophen] affects the expression of LMNA mRNA (PMID 17585979)
- PPARA affects the reaction [[Clofibrate co-treated with Acetaminophen] affects the expression of LMNA mRNA] (PMID 17585979)
- [Clofibrate co-treated with Acetaminophen] affects the expression of LONP2 mRNA (PMID 17585979)
- PPARA affects the reaction [[Clofibrate co-treated with Acetaminophen] affects the expression of LONP2 mRNA] (PMID 17585979)
- [Clofibrate co-treated with Acetaminophen] affects the expression of LPIN2 mRNA (PMID 17585979)
- PPARA affects the reaction [[Clofibrate co-treated with Acetaminophen] affects the expression of LPIN2 mRNA] (PMID 17585979)
- [Clofibrate co-treated with Acetaminophen] affects the expression of LPL mRNA (PMID 17585979)
- PPARA affects the reaction [[Clofibrate co-treated with Acetaminophen] affects the expression of LPL mRNA] (PMID 17585979)
- [Clofibrate co-treated with Acetaminophen] affects the expression of LRP1 mRNA (PMID 17585979)
- PPARA affects the reaction [[Clofibrate co-treated with Acetaminophen] affects the expression of LRP1 mRNA] (PMID 17585979)
- [Clofibrate co-treated with Acetaminophen] affects the expression of LRP5 mRNA (PMID 17585979)
- PPARA affects the reaction [[Clofibrate co-treated with Acetaminophen] affects the expression of LRP5 mRNA] (PMID 17585979)
- [Clofibrate co-treated with Acetaminophen] affects the expression of LYPLA1 mRNA (PMID 17585979)
- PPARA affects the reaction [[Clofibrate co-treated with Acetaminophen] affects the expression of LYPLA1 mRNA] (PMID 17585979)
- [Clofibrate co-treated with Acetaminophen] affects the expression of MAFF mRNA (PMID 17585979)
- PPARA affects the reaction [[Clofibrate co-treated with Acetaminophen] affects the expression of MAFF mRNA] (PMID 17585979)
- [Clofibrate co-treated with Acetaminophen] affects the expression of MAFK mRNA (PMID 17585979)
- PPARA affects the reaction [[Clofibrate co-treated with Acetaminophen] affects the expression of MAFK mRNA] (PMID 17585979)
- [Clofibrate co-treated with Acetaminophen] affects the expression of MAL mRNA (PMID 17585979)
- PPARA affects the reaction [[Clofibrate co-treated with Acetaminophen] affects the expression of MAL mRNA] (PMID 17585979)
- [Clofibrate co-treated with Acetaminophen] affects the expression of MAP1LC3A mRNA (PMID 17585979)
- PPARA affects the reaction [[Clofibrate co-treated with Acetaminophen] affects the expression of MAP1LC3A mRNA] (PMID 17585979)
- [Clofibrate co-treated with Acetaminophen] affects the expression of MB mRNA (PMID 17585979)
- PPARA affects the reaction [[Clofibrate co-treated with Acetaminophen] affects the expression of MB mRNA] (PMID 17585979)
- [Clofibrate co-treated with Acetaminophen] affects the expression of MBL2 mRNA (PMID 17585979)
- PPARA affects the reaction [[Clofibrate co-treated with Acetaminophen] affects the expression of MBL2 mRNA] (PMID 17585979)
- [Clofibrate co-treated with Acetaminophen] affects the expression of MC1R mRNA (PMID 17585979)
- PPARA affects the reaction [[Clofibrate co-treated with Acetaminophen] affects the expression of MC1R mRNA] (PMID 17585979)
- [Clofibrate co-treated with Acetaminophen] affects the expression of MCM7 mRNA (PMID 17585979)
- PPARA affects the reaction [[Clofibrate co-treated with Acetaminophen] affects the expression of MCM7 mRNA] (PMID 17585979)
- [Clofibrate co-treated with Acetaminophen] affects the expression of MCRS1 mRNA (PMID 17585979)
- PPARA affects the reaction [[Clofibrate co-treated with Acetaminophen] affects the expression of MCRS1 mRNA] (PMID 17585979)
- [Clofibrate co-treated with Acetaminophen] affects the expression of MDM2 mRNA (PMID 17585979)
- PPARA affects the reaction [[Clofibrate co-treated with Acetaminophen] affects the expression of MDM2 mRNA] (PMID 17585979)
- [Clofibrate co-treated with Acetaminophen] affects the expression of ME1 mRNA (PMID 17585979)
- PPARA affects the reaction [[Clofibrate co-treated with Acetaminophen] affects the expression of ME1 mRNA] (PMID 17585979)
- [Clofibrate co-treated with Acetaminophen] affects the expression of MERTK mRNA (PMID 17585979)
- PPARA affects the reaction [[Clofibrate co-treated with Acetaminophen] affects the expression of MERTK mRNA] (PMID 17585979)
- [Clofibrate co-treated with Acetaminophen] affects the expression of METTL3 mRNA (PMID 17585979)
- PPARA affects the reaction [[Clofibrate co-treated with Acetaminophen] affects the expression of METTL3 mRNA] (PMID 17585979)
- [Clofibrate co-treated with Acetaminophen] affects the expression of METTL9 mRNA (PMID 17585979)
- PPARA affects the reaction [[Clofibrate co-treated with Acetaminophen] affects the expression of METTL9 mRNA] (PMID 17585979)
- [Clofibrate co-treated with Acetaminophen] affects the expression of MFAP4 mRNA (PMID 17585979)
- PPARA affects the reaction [[Clofibrate co-treated with Acetaminophen] affects the expression of MFAP4 mRNA] (PMID 17585979)
- [Clofibrate co-treated with Acetaminophen] affects the expression of MGLL mRNA (PMID 17585979)
- PPARA affects the reaction [[Clofibrate co-treated with Acetaminophen] affects the expression of MGLL mRNA] (PMID 17585979)
- [Clofibrate co-treated with Acetaminophen] affects the expression of MGST1 mRNA (PMID 17585979)
- PPARA affects the reaction [[Clofibrate co-treated with Acetaminophen] affects the expression of MGST1 mRNA] (PMID 17585979)
- [Clofibrate co-treated with Acetaminophen] affects the expression of MGST3 mRNA (PMID 17585979)
- [Clofibrate results in increased activity of PPARA protein] which results in increased expression of MGST3 mRNA (PMID 22496397)
- PPARA affects the reaction [[Clofibrate co-treated with Acetaminophen] affects the expression of MGST3 mRNA] (PMID 17585979)
- [Clofibrate co-treated with Acetaminophen] affects the expression of MID1IP1 mRNA (PMID 17585979)
- PPARA affects the reaction [[Clofibrate co-treated with Acetaminophen] affects the expression of MID1IP1 mRNA] (PMID 17585979)
- [Clofibrate co-treated with Acetaminophen] affects the expression of MIP mRNA (PMID 17585979)
- PPARA affects the reaction [[Clofibrate co-treated with Acetaminophen] affects the expression of MIP mRNA] (PMID 17585979)
- [Clofibrate co-treated with Acetaminophen] affects the expression of MMP7 mRNA (PMID 17585979)
- PPARA affects the reaction [[Clofibrate co-treated with Acetaminophen] affects the expression of MMP7 mRNA] (PMID 17585979)
- [Clofibrate co-treated with Acetaminophen] affects the expression of MNDA mRNA (PMID 17585979)
- PPARA affects the reaction [[Clofibrate co-treated with Acetaminophen] affects the expression of MNDA mRNA] (PMID 17585979)
- [Clofibrate co-treated with Acetaminophen] affects the expression of MOB1A mRNA (PMID 17585979)
- PPARA affects the reaction [[Clofibrate co-treated with Acetaminophen] affects the expression of MOB1A mRNA] (PMID 17585979)
- [Clofibrate co-treated with Acetaminophen] affects the expression of MOGAT2 mRNA (PMID 17585979)
- PPARA affects the reaction [[Clofibrate co-treated with Acetaminophen] affects the expression of MOGAT2 mRNA] (PMID 17585979)
- [Clofibrate co-treated with Acetaminophen] affects the expression of MPC2 mRNA (PMID 17585979)
- PPARA affects the reaction [[Clofibrate co-treated with Acetaminophen] affects the expression of MPC2 mRNA] (PMID 17585979)
- [Clofibrate co-treated with Acetaminophen] affects the expression of MPP1 mRNA (PMID 17585979)
- PPARA affects the reaction [[Clofibrate co-treated with Acetaminophen] affects the expression of MPP1 mRNA] (PMID 17585979)
- [Clofibrate co-treated with Acetaminophen] affects the expression of MRPL45 mRNA (PMID 17585979)
- PPARA affects the reaction [[Clofibrate co-treated with Acetaminophen] affects the expression of MRPL45 mRNA] (PMID 17585979)
- [Clofibrate co-treated with Acetaminophen] affects the expression of MRPL46 mRNA (PMID 17585979)
- PPARA affects the reaction [[Clofibrate co-treated with Acetaminophen] affects the expression of MRPL46 mRNA] (PMID 17585979)
- [Clofibrate co-treated with Acetaminophen] affects the expression of MRPL53 mRNA (PMID 17585979)
- PPARA affects the reaction [[Clofibrate co-treated with Acetaminophen] affects the expression of MRPL53 mRNA] (PMID 17585979)
- [Clofibrate co-treated with Acetaminophen] affects the expression of MT1 mRNA (PMID 17585979)
- PPARA affects the reaction [[Clofibrate co-treated with Acetaminophen] affects the expression of MT1 mRNA] (PMID 17585979)
- [Clofibrate co-treated with Acetaminophen] affects the expression of MT2 mRNA (PMID 17585979)
- PPARA affects the reaction [[Clofibrate co-treated with Acetaminophen] affects the expression of MT2 mRNA] (PMID 17585979)
- [Clofibrate co-treated with Acetaminophen] affects the expression of MTAG2 mRNA (PMID 17585979)
- PPARA affects the reaction [[Clofibrate co-treated with Acetaminophen] affects the expression of MTAG2 mRNA] (PMID 17585979)
- [Clofibrate co-treated with Acetaminophen] affects the expression of MTOR mRNA (PMID 17585979)
- PPARA affects the reaction [[Clofibrate co-treated with Acetaminophen] affects the expression of MTOR mRNA] (PMID 17585979)
- [Clofibrate co-treated with Acetaminophen] affects the expression of MUC13 mRNA (PMID 17585979)
- PPARA affects the reaction [[Clofibrate co-treated with Acetaminophen] affects the expression of MUC13 mRNA] (PMID 17585979)
- [Clofibrate co-treated with Acetaminophen] affects the expression of MUC17 mRNA (PMID 17585979)
- PPARA affects the reaction [[Clofibrate co-treated with Acetaminophen] affects the expression of MUC17 mRNA] (PMID 17585979)
- [Clofibrate co-treated with Acetaminophen] affects the expression of MUP1 mRNA (PMID 17585979)
- PPARA affects the reaction [[Clofibrate co-treated with Acetaminophen] affects the expression of MUP1 mRNA] (PMID 17585979)
- [Clofibrate co-treated with Acetaminophen] affects the expression of MUP2 mRNA (PMID 17585979)
- PPARA affects the reaction [[Clofibrate co-treated with Acetaminophen] affects the expression of MUP2 mRNA] (PMID 17585979)
- [Clofibrate co-treated with Acetaminophen] affects the expression of MVD mRNA (PMID 17585979)
- PPARA affects the reaction [[Clofibrate co-treated with Acetaminophen] affects the expression of MVD mRNA] (PMID 17585979)
- [Clofibrate co-treated with Acetaminophen] affects the expression of MVP mRNA (PMID 17585979)
- PPARA affects the reaction [[Clofibrate co-treated with Acetaminophen] affects the expression of MVP mRNA] (PMID 17585979)
- [Clofibrate co-treated with Acetaminophen] affects the expression of MXD3 mRNA (PMID 17585979)
- PPARA affects the reaction [[Clofibrate co-treated with Acetaminophen] affects the expression of MXD3 mRNA] (PMID 17585979)
- [Clofibrate co-treated with Acetaminophen] affects the expression of MYBL1 mRNA (PMID 17585979)
- PPARA affects the reaction [[Clofibrate co-treated with Acetaminophen] affects the expression of MYBL1 mRNA] (PMID 17585979)
- [Clofibrate co-treated with Acetaminophen] affects the expression of MYC mRNA (PMID 17585979)
- PPARA affects the reaction [[Clofibrate co-treated with Acetaminophen] affects the expression of MYC mRNA] (PMID 17585979)
- [Clofibrate co-treated with Acetaminophen] affects the expression of MYL9 mRNA (PMID 17585979)
- PPARA affects the reaction [[Clofibrate co-treated with Acetaminophen] affects the expression of MYL9 mRNA] (PMID 17585979)
- [Clofibrate co-treated with Acetaminophen] affects the expression of MYOM2 mRNA (PMID 17585979)
- PPARA affects the reaction [[Clofibrate co-treated with Acetaminophen] affects the expression of MYOM2 mRNA] (PMID 17585979)
- [Clofibrate co-treated with Acetaminophen] affects the expression of NAA60 mRNA (PMID 17585979)
- PPARA affects the reaction [[Clofibrate co-treated with Acetaminophen] affects the expression of NAA60 mRNA] (PMID 17585979)
- [Clofibrate co-treated with Acetaminophen] affects the expression of NAB1 mRNA (PMID 17585979)
- PPARA affects the reaction [[Clofibrate co-treated with Acetaminophen] affects the expression of NAB1 mRNA] (PMID 17585979)
- [Clofibrate co-treated with Acetaminophen] affects the expression of NAGA mRNA (PMID 17585979)
- PPARA affects the reaction [[Clofibrate co-treated with Acetaminophen] affects the expression of NAGA mRNA] (PMID 17585979)
- [Clofibrate co-treated with Acetaminophen] affects the expression of NAPB mRNA (PMID 17585979)
- PPARA affects the reaction [[Clofibrate co-treated with Acetaminophen] affects the expression of NAPB mRNA] (PMID 17585979)
- [Clofibrate co-treated with Acetaminophen] affects the expression of NAT8F1 mRNA (PMID 17585979)
- PPARA affects the reaction [[Clofibrate co-treated with Acetaminophen] affects the expression of NAT8F1 mRNA] (PMID 17585979)
- [Clofibrate co-treated with Acetaminophen] affects the expression of NAT8F2 mRNA (PMID 17585979)
- PPARA affects the reaction [[Clofibrate co-treated with Acetaminophen] affects the expression of NAT8F2 mRNA] (PMID 17585979)
- [Clofibrate co-treated with Acetaminophen] affects the expression of NBR1 mRNA (PMID 17585979)
- PPARA affects the reaction [[Clofibrate co-treated with Acetaminophen] affects the expression of NBR1 mRNA] (PMID 17585979)
- [Clofibrate co-treated with Acetaminophen] affects the expression of NCF2 mRNA (PMID 17585979)
- PPARA affects the reaction [[Clofibrate co-treated with Acetaminophen] affects the expression of NCF2 mRNA] (PMID 17585979)
- [Clofibrate co-treated with Acetaminophen] affects the expression of NCKAP1 mRNA (PMID 17585979)
- PPARA affects the reaction [[Clofibrate co-treated with Acetaminophen] affects the expression of NCKAP1 mRNA] (PMID 17585979)
- [Clofibrate co-treated with Acetaminophen] affects the expression of NCOA1 mRNA (PMID 17585979)
- NCOA1 affects the susceptibility to Clofibrate (PMID 21080969)
- PPARA affects the reaction [[Clofibrate co-treated with Acetaminophen] affects the expression of NCOA1 mRNA] (PMID 17585979)
- [Clofibrate co-treated with Acetaminophen] affects the expression of NDP mRNA (PMID 17585979)
- PPARA affects the reaction [[Clofibrate co-treated with Acetaminophen] affects the expression of NDP mRNA] (PMID 17585979)
- [Clofibrate co-treated with Acetaminophen] affects the expression of NDRG1 mRNA (PMID 17585979)
- PPARA affects the reaction [[Clofibrate co-treated with Acetaminophen] affects the expression of NDRG1 mRNA] (PMID 17585979)
- [Clofibrate co-treated with Acetaminophen] affects the expression of NDUFA3 mRNA (PMID 17585979)
- PPARA affects the reaction [[Clofibrate co-treated with Acetaminophen] affects the expression of NDUFA3 mRNA] (PMID 17585979)
- [Clofibrate co-treated with Acetaminophen] affects the expression of NDUFA5 mRNA (PMID 17585979)
- PPARA affects the reaction [[Clofibrate co-treated with Acetaminophen] affects the expression of NDUFA5 mRNA] (PMID 17585979)
- [Clofibrate co-treated with Acetaminophen] affects the expression of NDUFA6 mRNA (PMID 17585979)
- PPARA affects the reaction [[Clofibrate co-treated with Acetaminophen] affects the expression of NDUFA6 mRNA] (PMID 17585979)
- [Clofibrate co-treated with Acetaminophen] affects the expression of NDUFAB1 mRNA (PMID 17585979)
- PPARA affects the reaction [[Clofibrate co-treated with Acetaminophen] affects the expression of NDUFAB1 mRNA] (PMID 17585979)
- [Clofibrate co-treated with Acetaminophen] affects the expression of NDUFB3 mRNA (PMID 17585979)
- PPARA affects the reaction [[Clofibrate co-treated with Acetaminophen] affects the expression of NDUFB3 mRNA] (PMID 17585979)
- [Clofibrate co-treated with Acetaminophen] affects the expression of NDUFS6 mRNA (PMID 17585979)
- PPARA affects the reaction [[Clofibrate co-treated with Acetaminophen] affects the expression of NDUFS6 mRNA] (PMID 17585979)
- [Clofibrate co-treated with Acetaminophen] affects the expression of NECTIN2 mRNA (PMID 17585979)
- PPARA affects the reaction [[Clofibrate co-treated with Acetaminophen] affects the expression of NECTIN2 mRNA] (PMID 17585979)
- [Clofibrate co-treated with Acetaminophen] affects the expression of NET1 mRNA (PMID 17585979)
- PPARA affects the reaction [[Clofibrate co-treated with Acetaminophen] affects the expression of NET1 mRNA] (PMID 17585979)
- [Clofibrate co-treated with Acetaminophen] affects the expression of NFATC2 mRNA (PMID 17585979)
- PPARA affects the reaction [[Clofibrate co-treated with Acetaminophen] affects the expression of NFATC2 mRNA] (PMID 17585979)
- [Clofibrate co-treated with Acetaminophen] affects the expression of NMB mRNA (PMID 17585979)
- PPARA affects the reaction [[Clofibrate co-treated with Acetaminophen] affects the expression of NMB mRNA] (PMID 17585979)
- [Clofibrate co-treated with Acetaminophen] affects the expression of NNMT mRNA (PMID 17585979)
- PPARA affects the reaction [[Clofibrate co-treated with Acetaminophen] affects the expression of NNMT mRNA] (PMID 17585979)
- [Clofibrate co-treated with Acetaminophen] affects the expression of NOCT mRNA (PMID 17585979)
- PPARA affects the reaction [[Clofibrate co-treated with Acetaminophen] affects the expression of NOCT mRNA] (PMID 17585979)
